Text mining of the figure suggests these Homo sapiens genes: G6PD, ULK1, LDHA, PDGFRB, KAT5, EP300, PER1, YTHDF2, TP53, MADD, GPR37, STAT3, VEGFA, SEMA3A, VCAM1

Caption: Molecular modifications of lactylation in cancer. a) Autophagy in cells: Lactylation of DCBLB1 can inhibit the degradation of key enzymes in the pentose phosphate pathway, thereby extending their existence, while also inhibiting its own degradation to form a positive feedback loop. In contrast, the lactylation of Vps34 and TFEB-19 increases autophagy flux. b) Cancer metabolic reprogramming and stemness: High glycolysis in cancer creates an environment for lactylation modifications, which can affect cancer stemness by promoting the transcription of YTHDF2, NCL, and PDGFRβ, thus facilitating the occurrence and development of tumors. c) Angiogenesis and drug resistance: Lactate, mediated by MCT4, induces the lactylation of HIF-1α, promoting the expression of angiogenic factor VEGFA, while inhibiting the expression of semaphorin 3 A (Sema3A), thereby driving the transcription of KIAA1199, enhancing angiogenesis, and leading to chemotherapy resistance. d) Tumor proliferation and metastasis: Lactylation of H3K18 activates the transcription of GPR37, promoting cancer metastasis, and in another type of tumor cell, upregulates the transcription of VCAM1, thereby activating the AKT-mTOR signaling pathway to enhance the proliferation and migration of gastric cancer cells. e) Immune evasion: Lactylation modification of histones regulates IL and PD-1, thereby inhibiting the antiviral activity of immune cells and promoting immune evasion of tumors
Paper: Lactylation modification in cancer: mechanisms, functions, and therapeutic strategies. Mengqi Lv, et al. Exp Hematol Oncol. 2025;14(NA). PMC11889934, F3
Pathway figure: Molecular modifications of lactylation in cancer
